D-ribose degradation in Pseudomonas syringae pv. tomato (strain ATCC BAA-871 / DC3000)

Class: Carbohydrate metabolism

Sub-pathway: D-ribose 5-phosphate from beta-D-ribopyranose
Step 1 of 2: D-ribose pyranase, gene rbsD (PSPTO_2372), UniProt Q883I5, EC 5.4.99.62
  beta-D-ribopyranose = beta-D-ribofuranose [RHEA:25432]
  Location: Cytoplasm
  Function: Catalyzes the interconversion of beta-pyran and beta-furan forms of D-ribose.
  Evidence for the pathway: by sequence model
